Curated chemical-gene interactions, Comparative Toxicogenomics Database
Organism: Anopheles stephensi

Interactions in context:
- GSTE2 protein affects the susceptibility to the compound (PMID 17162949)
- ND3 protein results in increased susceptibility to the compound (PMID 25742511)

Compound: DDT (MeSH D003634)
